RHEA:39187: (3R)-hydroxydocosanoyl-CoA = (2E)-docosenoyl-CoA + H2O

Participants:
- (3R)-hydroxydocosanoyl-CoA [(R)-3-hydroxydocosanoyl-CoA(4−)]: CHEBI:76375; formula C43H74N7O18P3S, charge -4; SMILES CCCCCCCCCCCCCCCCCCC[C@@H](O)CC(=O)SCCNC(=O)CCNC(=O)[C@H](O)C(C)(C)COP(=O)([O-])OP(=O)([O-])OC[C@H]1O[C@@H](n2cnc3c(N)ncnc32)[C@H](O)[C@@H]1OP(=O)([O-])[O-]
- (2E)-docosenoyl-CoA [trans-2-docosenoyl-CoA(4−)]: CHEBI:74692; formula C43H72N7O17P3S, charge -4; SMILES CCCCCCCCCCCCCCCCCCC/C=C/C(=O)SCCNC(=O)CCNC(=O)[C@H](O)C(C)(C)COP(=O)([O-])OP(=O)([O-])OC[C@H]1O[C@@H](n2cnc3c(N)ncnc32)[C@H](O)[C@@H]1OP(=O)([O-])[O-]
- H2O [water]: CHEBI:15377; formula H2O, charge 0; SMILES O
Reaction SMILES (left to right): CCCCCCCCCCCCCCCCCCC[C@@H](O)CC(=O)SCCNC(=O)CCNC(=O)[C@H](O)C(C)(C)COP(=O)([O-])OP(=O)([O-])OC[C@H]1O[C@@H](N2C=NC3=C2N=CN=C3N)[C@H](O)[C@@H]1OP(=O)([O-])[O-]>>CCCCCCCCCCCCCCCCCCC/C=C/C(=O)SCCNC(=O)CCNC(=O)[C@H](O)C(C)(C)COP(=O)([O-])OP(=O)([O-])OC[C@H]1O[C@@H](N2C=NC3=C2N=CN=C3N)[C@H](O)[C@@H]1OP(=O)([O-])[O-].[H]O[H]
Status: approved, chemically balanced.
Gene Ontology function: GO:0080023 (2E)-enoyl-CoA hydratase activity
Specific form of: a long-chain (3R)-hydroxyacyl-CoA = a long-chain (2E)-enoyl-CoA + H2O (RHEA:78931)

Enzymes curated in Swiss-Prot (12 proteins, 8 organisms):
- Homo sapiens (Human): HACD1, Very-long-chain (3R)-3-hydroxyacyl-CoA dehydratase 1 (B0YJ81; physiological direction left-to-right; experimental; PMID:18554506); HSD17B4, Peroxisomal multifunctional enzyme type 2 (P51659; physiological direction right-to-left; curator inference; PMID:15060085); HACD2, Very-long-chain (3R)-3-hydroxyacyl-CoA dehydratase 2 (Q6Y1H2; physiological direction left-to-right; experimental; PMID:18554506)
- Saccharomyces cerevisiae (strain ATCC 204508 / S288c) (Baker's yeast): PHS1, Very-long-chain (3R)-3-hydroxyacyl-CoA dehydratase PHS1 (P40857; physiological direction left-to-right; experimental; PMID:17719544)
- Bos taurus (Bovine): HACD2, Very-long-chain (3R)-3-hydroxyacyl-CoA dehydratase 2 (Q2KIP8; physiological direction left-to-right; by similarity)
- Canis lupus familiaris (Dog) (Canis familiaris): HACD1, Very-long-chain (3R)-3-hydroxyacyl-CoA dehydratase 1 (Q4W1W1; physiological direction left-to-right; by similarity)
- Mus musculus (Mouse): Hsd17b4, Peroxisomal multifunctional enzyme type 2 (P51660; physiological direction right-to-left; by similarity); Hacd2, Very-long-chain (3R)-3-hydroxyacyl-CoA dehydratase 2 (Q9D3B1; physiological direction left-to-right; by similarity); Hacd1, Very-long-chain (3R)-3-hydroxyacyl-CoA dehydratase 1 (Q9QY80; physiological direction left-to-right; by similarity)
- Ovis aries (Sheep): HACD1, Very-long-chain (3R)-3-hydroxyacyl-CoA dehydratase 1 (Q9N1R5; physiological direction left-to-right; by similarity)
- Pongo abelii (Sumatran orangutan) (Pongo pygmaeus abelii): HACD2, Very-long-chain (3R)-3-hydroxyacyl-CoA dehydratase 2 (Q5RBK3; physiological direction left-to-right; by similarity)
- Rattus norvegicus (Rat): Hsd17b4, Peroxisomal multifunctional enzyme type 2 (P97852; physiological direction right-to-left; by similarity)

Literature: PMID:18554506
